Caption: Proposed models for nitrate regulation of motility, biofilm formation, and virulence in P. aeruginosa PAO1. (A) Nitrate sensor-response regulator function in motility and biofilm formation. (Top) In wild-type P. aeruginosa PAO1, nitrate activates the autophosphorylation of the nitrate sensor NarX. Transfer of the phosphate to the receiver domain of the response regulator NarL results in either activation or repression of target operon transcription. Pathways leading to motility and biofilm development are operative. (Middle) In the double mutant ΔnarXL, loss of the nitrate sensor NarX results in an inability to activate NarL. Swimming and swarming are both diminished in ΔnarXL, suggesting impairment of flagellar synthesis and/or function. As a consequence, biofilm thickness and biomass are enhanced compared to the wild type, possibly due to a defect in organism dispersal from the biofilm. The membrane nitrate reductase operon narK1K2GHJI is not activated in the nitrate sensor-response regulator double mutant. However, derepression of the periplasmic nitrate reductase operon napEFDABC in ΔnarXL permits growth under microaerobic and anaerobic conditions (unpublished observations), allowing biofilm formation. (Bottom) In the response regulator mutant ΔnarL, the cognate sensor target is absent. Inability of NarX to activate NarL results in a significant increase in rhamnolipid production. As a consequence, ΔnarL displays a hyperswarming phenotype that likely diminishes its ability to form a biofilm. It is unknown whether an alternative sensor activates NarL to stimulate rhamnolipid production or whether phospho-NarL represses rhamnolipid production. Cross talk with other sensors or response regulators that modulate flagellar function may also explain why the individual ΔnarL and ΔnarX mutants swam normally while swimming of the double mutant ΔnarXL was impaired. Despite alterations in biofilm formation and swimming in the regulatory mutants, all were as virulent as wild-type PAO1 in C. elegans. (B) Nitrate dissimilation in motility, biofilm formation, and virulence. (Top) In wild-type PAO1, both membrane nitrate reductase and periplasmic nitrate reductase contribute to nitrite formation. We propose that further reduction of nitrite to nitric oxide (NO) provides a signal to stimulate rhamnolipid production, resulting in swarming and normal biofilm formation. It is unknown whether the regulation of rhamnolipid synthesis by NO is direct or indirect. (Bottom) This model is supported by the phenotypes of the nitrate dissimilation pathway mutants. The membrane nitrate reductase mutant ΔnarGH is defective in rhamnolipid production, swarming, and biofilm formation but not in swimming. Hence, it appears that NO is not involved in regulation of flagellar synthesis and/or function. While the periplasmic nitrate reductase mutant ΔnapA shows no phenotypic differences from wild-type PAO1, swarming is completely ablated in the double nitrate reductase mutant ΔnarGH:ΔnapA. Swarming was also ablated in the nitrite reductase mutant ΔnirS but not in the nitric oxide reductase mutant Tn::norC. For clarity, the latter two mutants are not indicated in the diagram. The absence of an adequate level of NO signaling results in avirulence of both ΔnarGH and ΔnirS in C. elegans.
Paper: Nitrate Sensing and Metabolism Modulate Motility, Biofilm Formation, and Virulence in Pseudomonas aeruginosa . Nadine E. Van Alst, et al. Infect Immun. 2007 Aug;75(8):3780-3790. PMC1952006, FIG. 8
Pathway figure: Proposed models for nitrate regulation of motility, biofilm formation, and virulence in P
